Candidate Homo sapiens genes, from OCR of the figure and alias matching: TGFBR2, TGFBR1, SMAD2, SMAD3, RHOA, SKI, SMAD4

Caption: Canonical and noncanonical TGF-β signaling. Microfibrils composed of fibrillin-1 bind and sequester the large latent complex (LLC) of TGF-β. Activation of TGF-β by proteases (e.g., thrombospondin-1) and/or integrin-mediated mechanisms, allows ligand binding to the TGF-β receptor. Canonical TGF-β signaling is mediated by receptor phosphorylation of R-Smads including Smad2 and Smad3. Phosphorylated R-Smads bind to the cosmad, Smad4, and translocate to the nucleus where the complex directs transcriptional events. The TGF-β repressor SKI acts at multiple levels to suppress canonical TGF-β signaling including R-Smad phosphorylation, nuclear translocation, and direct suppression of the transcriptional complex through recruitment of transcriptional corepressors. TGF-β receptors also activate so-called noncanonical signaling such as extracellular regulated kinases or ERKs. TGF-β signaling also activates RhoA activity, a known activator of smooth muscle cell contraction through myosin-actin interaction (green). Human genetic mutations have been described in all depicted members of the canonical TGF-β pathway (blue) but have not been described in noncanonical pathways required for aneurysm progression (red). Mutations causing aneurysm have been described in genes encoding smooth muscle myosin (MYH11), α-smooth muscle actin (ACTA2), and myosin light chain kinase (MYLK) but mechanistic explanation and/or the interaction between these pathways and TGF-β signaling are lacking. β2, TGF-β2; LLC, large latent complex of TGF-β; ROCK, RhoA-kinase; MLCP, myosin light chain phosphatase; MLCK, myosin light chain kinase; α-SMA, α-smooth muscle actin; ERK1, extracellular regulated protein kinase; JNK, c-Jun amino-terminal kinase; MAPK, any MAP kinase: ERK1, JNK, or p38.
Paper: The Genetic Basis of Aortic Aneurysm. Mark E. Lindsay, et al. Cold Spring Harb Perspect Med. 2014 Sep;4(9):a015909. PMC4143103, Figure 2
Pathway figure: Canonical and noncanonical TGFB signaling
